Pathway figure: Genomic Fabric Remodeling in Metastatic Clear Cell Renal Cell Carcinoma (ccRCC): A New Paradigm and Proposal for a Personalized Gene Therapy Approach
Paper: Genomic Fabric Remodeling in Metastatic Clear Cell Renal Cell Carcinoma (ccRCC): A New Paradigm and Proposal for a Personalized Gene Therapy Approach. Dumitru A. Iacobas, et al. Cancers (Basel). 2020 Dec;12(12):3678. PMC7762545, F4a
Possible Homo sapiens genes, matched automatically to the figure's text: HRAS, KRAS, SPHK2, PRKCA, PRKCB, RAF1, MAP2K1, MAP2K2, MAPK14, MAPK3, MAPK8, MAPK11, MAPK13, MAPK12, MAPK1, MAPK9, MAPK10, MAK, PLA2G4A, SH2D2A, PLCG2, PPP3CA, PPP3CB, PPP3CC, PPP3R1, NFATC2, PTGS2, SHC2, PTK2, KDR, VEGFA, PXN, CDC42, MAPKAPK2, HSPB1, ACTA1, ACTA2, ACTG1, ACTB, ACTC1, ACTG2, SRC, PIK3CA, PIK3CB, RAC1, RAC2, RAC3, NOS3, PIK3CD, PIK3R1, PIK3R2, AKT2, PIK3R3, AKT3, CASP9, BAD

Caption: Regulation of the VEGF signaling pathway in (a) PTA, (b) PTB, and (c) CWM. Regulated genes: HRAS (Harvey rat sarcoma viral oncogene homolog), KRAS (Kirsten rat sarcoma viral oncogene homolog), MAPK11/13 (mitogen-activated protein kinases 11/13), NRAS (neuroblastoma RAS viral (v-ras) oncogene homolog), PIK3R2 (phosphoinositide-3-kinase, regulatory subunit 2 (beta)), PLCG2 (phospholipase C, gamma 2 (phosphatidylinositol-specific)), PTK2 (protein tyrosine kinase 2), and SRC (v-src avian sarcoma (Schmidt-Ruppin A-2) viral oncogene homolog).
